# hsa-miR-6503-5p

Organism: Homo sapiens
Source: miRTarBase
Content: experimentally tested microRNA to target interactions; genes are those of the organism named

Weak evidence from HITS-CLIP, PMID 19536157 (2):
- FAM163A (family with sequence similarity 163 member A)
- STUM (stum, mechanosensory transduction mediator homolog)

Weak evidence from HITS-CLIP, PMID 23313552 (4):
- ARSK (arylsulfatase family member K)
- CYP27C1 (cytochrome P450 family 27 subfamily C member 1)
- GOLGA5 (golgin A5)
- PDPK1 (3-phosphoinositide dependent protein kinase 1)

Weak evidence from HITS-CLIP, PMID 23824327 (3):
ELK1, FAHD1, ZMAT4

Weak evidence from HITS-CLIP, PMID 27418678 (2):
ACTC1, ATAD3C

Weak evidence from PAR-CLIP, PMID 20371350 (1):
KPNA6

Weak evidence from PAR-CLIP, PMID 22100165 (2):
BCL2L14 MAPT

Weak evidence from PAR-CLIP, PMID 24398324 (1):
- PAGR1 (PAXIP1 associated glutamate rich protein 1)

Weak evidence from PAR-CLIP, PMID 26701625 (5):
CDKN1A, HDAC5, NOC2L, SBNO1, ZNF704

Weak evidence from PAR-CLIP, PMID 27292025 (2):
MTRNR2L11, RPS6KL1
